Fosphenytoin (INN)
KEGG drug D07993

## Properties
- Formula: C16H15N2O6P
- Exact mass: 362.0668
- Mol weight: 362.27

## Efficacy
- Anticonvulsant, Antiepileptic

## Targets
- SCN1A
- SCN2A
- SCN3A
- SCN4A
- SCN5A
- SCN8A
- SCN9A
- SCN10A
- SCN11A

## Pathways of the targets
- Dopaminergic synapse (hsa04728)

## Metabolism
- Enzyme: CYP2C9; CYP2C19

## Interactions
- CYP induction: CYP3A4, CYP2B6
- Transporter induction: ABCB1

## Class
- Neuropsychiatric agent
- DG03199  Antiepileptic agent
- DG02031  Hydantoin antiepileptic
- Metabolizing enzyme substrate
- DG01642  CYP2C9 substrate
- DG01639  CYP2C19 substrate
- Metabolizing enzyme inducer
- DG02891  CYP2B6 inducer
- DG02853  CYP3A/CYP3A4 inducer
- DG01635  CYP3A4 inducer
- Transporter inducer
- DG01893  ABCB1 inducer

## Classification
- Anatomical Therapeutic Chemical (ATC) classification > N NERVOUS SYSTEM > N03 ANTIEPILEPTICS > N03A ANTIEPILEPTICS > N03AB Hydantoin derivatives > N03AB05 Fosphenytoin
- Drug groups > Neuropsychiatric agent > DG03199  Antiepileptic agent > DG02031  Hydantoin antiepileptic > DG00847  Fosphenytoin
- Drug groups > Metabolizing enzyme substrate > DG01642  CYP2C9 substrate > DG00847  Fosphenytoin
- Drug groups > Metabolizing enzyme substrate > DG01639  CYP2C19 substrate > DG00847  Fosphenytoin
- Drug groups > Metabolizing enzyme inducer > DG02891  CYP2B6 inducer > DG00847  Fosphenytoin
- Drug groups > Metabolizing enzyme inducer > DG02853  CYP3A/CYP3A4 inducer > DG01635  CYP3A4 inducer > DG00847  Fosphenytoin
- Drug groups > Transporter inducer > DG01893  ABCB1 inducer > DG00847  Fosphenytoin
- Target-based classification of drugs > Ion channels > Voltage-gated ion channels > Sodium channels > SCN1A
- Target-based classification of drugs > Ion channels > Voltage-gated ion channels > Sodium channels > SCN2A
- Target-based classification of drugs > Ion channels > Voltage-gated ion channels > Sodium channels > SCN3A
- Target-based classification of drugs > Ion channels > Voltage-gated ion channels > Sodium channels > SCN4A
- Target-based classification of drugs > Ion channels > Voltage-gated ion channels > Sodium channels > SCN5A
- Target-based classification of drugs > Ion channels > Voltage-gated ion channels > Sodium channels > SCN8A
- Target-based classification of drugs > Ion channels > Voltage-gated ion channels > Sodium channels > SCN9A
- Target-based classification of drugs > Ion channels > Voltage-gated ion channels > Sodium channels > SCN10A
- Target-based classification of drugs > Ion channels > Voltage-gated ion channels > Sodium channels > SCN11A
- Drug metabolizing enzymes and transporters [br08309.html] > Drug metabolizing enzymes
- Drug metabolizing enzymes and transporters [br08309.html] > Drug transporters
- Prodrugs [br08324.html]

## Comment
- Hydantoin derivative
- Active form of prodrug: Phenytoin
- Same as: C07840
- ATC code: N03AB05
- Chemical structure group: DG00847
- Product (DG00847): D02096<US> D07595<JP>

## Cross-references
- CAS: 93390-81-9
- PubChem: 96024687
- LigandBox: D07993
